Caption: The Kdo biosynthetic pathway, substrate analogues and inhibitors. (a) The Kdo biosynthetic pathway. The enzymes involved are (1) arabinose-5-phosphate isomerase (API), (2) Kdo-8-phosphate (Kdo-8-P) synthase, (3) Kdo-8-P phosphatase and (4) cytidine 5′-monophosphate-Kdo synthetase. API catalyzes the reversible isomerization of d-ribulose 5-phosphate (Ru5P) to d-arabinose 5-phosphate (A5P) in the first step of Kdo biosynthesis. E. coli contains multiple paralogs of API genes including kdsD, kpsF and gutQ. The open-chain form and the ring form of A5P and Kdo-8-P are shown. PEP stands for phosphoenolpyruvate. The C1 and C2 atoms of A5P are marked with red asterisks. The C4 and C5 atoms of CMP-Kdo derived from C1 and C2 of A5P are also marked with red asterisks. (b) 5-Phospho-d-arabinonate (5PAA), a G6P substrate analog commonly used in enzyme mechanistic studies of PGI, is shown on the left. 4-Phospho-2,3-acetyl-d-erythrose hydroxamate (4PEH) was the most potent API inhibitor among the hydroxamate compounds tested in a study of F. tularensis KdsD (Yep et al., 2011).
Paper: Structural analysis of arabinose-5-phosphate isomerase from Bacteroides fragilis and functional implications. Hsiu-Ju Chiu, et al. Acta Crystallogr D Biol Crystallogr. 2014 Oct 1;70(Pt 10):2640-2651. PMC4188006, F1
Pathway figure: The Kdo biosynthetic pathway, substrate analogues and inhibitors
